# cytokinin dehydrogenase
EC 1.5.99.12
Class: Oxidoreductases > Acting on the CH-NH group of donors > With unknown physiological acceptors
Systematic name: N6-prenyladenine:acceptor oxidoreductase
Also called: N6-dimethylallyladenine:(acceptor) oxidoreductase; 6-N-dimethylallyladenine:acceptor oxidoreductase; OsCKX2; CKX; cytokinin oxidase/dehydrogenase; N6-dimethylallyladenine:acceptor oxidoreductase

Reaction:
- N6-prenyladenine + acceptor + H2O = adenine + 3-methylbut-2-enal + reduced acceptor

Reactions in KEGG:
- N6-(Delta2-Isopentenyl)-adenine + H2O + Acceptor <=> Adenine + 3-Methyl-2-butenal + Reduced acceptor (R05708)

Substrates:
- N6-prenyladenine; acceptor; H2O

Products:
- adenine; 3-methylbut-2-enal; reduced acceptor

Pathways:
- Zeatin biosynthesis (map00908)
- Biosynthesis of secondary metabolites (map01110)

Comment:
- A flavoprotein (FAD). Catalyses the oxidation of cytokinins, a family of N6-substituted adenine derivatives that are plant hormones, where the substituent is a prenyl group. Although this activity was previously thought to be catalysed by a hydrogen-peroxide-forming oxidase, this enzyme does not require oxygen for activity and does not form hydrogen peroxide. 2,6-Dichloroindophenol, methylene blue, nitroblue tetrazolium, phenazine methosulfate and copper(II) in the presence of imidazole can act as acceptors. This enzyme plays a part in regulating rice-grain production, with lower levels of the enzyme resulting in enhanced grain production [2].

Orthologs:
- cytokinin dehydrogenase (CKX, K00279): Arabidopsis CKX5, CKX2, CKX1, CKX6, CKX4, CKX7, CKX3

History:
- EC 1.5.99.12 created 2001

References:
- Galuszka P et al. Cytokinin oxidase or dehydrogenase? Mechanism of cytokinin degradation in cereals. Eur J Biochem 268:450-61 (2001) PMID:11168382
- Ashikari M et al. Cytokinin oxidase regulates rice grain production. Science 309:741-5 (2005) PMID:15976269
